MNXR183019: reaction in the MetaNetX namespace

Reaction: GDP + a ganglioside Fuc-GM1 (d18:1(4E)) = GDP-L-fucose + GM1
Not balanced or not checked.

The same reaction in each source database:
- ModelSEED rxn39546: GDP-L-fucose + GM1 = GDP + Fucosyl-GM1
